Organism: Pseudomonas aeruginosa PAO1
Location: Cytoplasmic
General function: DNA replication
Specific function: DNA-directed DNA polymerase activity, DNA binding, catalytic activity

Gene Ontology:
Function: DNA-directed DNA polymerase activity; DNA binding; catalytic activity
Process: DNA replication

Protein: conserved hypothetical protein (PA3200); also called yciV